Reaction: a reduced flavin + O2 + (1'S)-averantin = an oxidized flavin + (1'S,5'R)-5'-hydroxyaverantin + H2O
Not balanced or not checked.
Compounds:
- a reduced flavin (MNXM728238; chebi:62787), C12H11N4O2*, charge 0, SMILES [*]N1C2=CC(C)=C(C)C=C2NC2=C1NC(=O)NC2=O
- O2 (MNXM735438; chebi:15379), O2, charge 0, SMILES O=O
- (1'S)-averantin (MNXM8323; chebi:77899), C20H19O7, charge -1, SMILES CCCCC[C@H](O)C1=C(O)C=C2C(=O)C3=C(C(=O)C2=C1O)C(O)=CC([O-])=C3
- an oxidized flavin (MNXM729100; chebi:60531), C12H8N4O2*, charge -1, SMILES [*]N1C2=CC(C)=C(C)C=C2N=C2C(=O)[N-]C(=O)N=C21
- (1'S,5'R)-5'-hydroxyaverantin (MNXM741541; chebi:71536), C20H20O8, charge 0, SMILES C[C@@H](O)CCC[C@H](O)C1=C(O)C=C2C(=O)C3=C(C(=O)C2=C1O)C(O)=CC(O)=C3
- H2O (WATER; mnx:WATER), H2O, charge 0, SMILES [H]O[H]

The same reaction in each source database:
- MetaCyc: (1'S)-averantin + a reduced [NADPH-hemoprotein reductase] + dioxygen => (1'S,5'R)-hydroxyaverantin + an oxidized [NADPH-hemoprotein reductase] + H2O

Names: averantin hydroxylase
EC numbers: 1.14.14.116 (averantin hydroxylase)
Source identifiers: MetaCyc RXN-9482
MetaNetX MNXR150796
